Curated chemical-gene interactions, Comparative Toxicogenomics Database (part 6 of 6)
Organism: Rattus norvegicus

- [the compound co-treated with [Testosterone co-treated with Estradiol]] results in increased expression of SYT8 mRNA (PMID 32741896)
- [the compound co-treated with [Testosterone co-treated with Estradiol]] results in increased expression of TAC4 mRNA (PMID 32741896)
- [the compound co-treated with [Testosterone co-treated with Estradiol]] results in increased expression of TACC3 mRNA (PMID 32741896)
- [the compound co-treated with [Testosterone co-treated with Estradiol]] results in increased expression of TACR1 mRNA (PMID 32741896)
- [the compound co-treated with [Testosterone co-treated with Estradiol]] results in increased expression of TAP1 mRNA (PMID 32741896)
- [the compound co-treated with [Testosterone co-treated with Estradiol]] results in decreased expression of TBC1D8B mRNA (PMID 32741896)
- [the compound co-treated with [Testosterone co-treated with Estradiol]] results in increased expression of TBXAS1 mRNA (PMID 32741896)
- [the compound co-treated with [Testosterone co-treated with Estradiol]] results in increased expression of TF mRNA (PMID 32741896)
- [the compound co-treated with [Testosterone co-treated with Estradiol]] results in increased expression of TGFB2 mRNA (PMID 32741896)
- [the compound co-treated with [Testosterone co-treated with Estradiol]] results in increased expression of TGFBI mRNA (PMID 32741896)
- [the compound co-treated with [Testosterone co-treated with Estradiol]] results in increased expression of THBS2 mRNA (PMID 32741896)
- [the compound co-treated with [Testosterone co-treated with Estradiol]] results in decreased expression of THEM5 mRNA (PMID 32741896)
- [the compound co-treated with [Testosterone co-treated with Estradiol]] results in increased expression of TICAM2 mRNA (PMID 32741896)
- [the compound co-treated with [Testosterone co-treated with Estradiol]] results in increased expression of TICRR mRNA (PMID 32741896)
- [the compound co-treated with [Testosterone co-treated with Estradiol]] results in increased expression of TIFAB mRNA (PMID 32741896)
- [the compound co-treated with [Testosterone co-treated with Estradiol]] results in increased expression of TIMD4 mRNA (PMID 32741896)
- [the compound co-treated with [Testosterone co-treated with Estradiol]] results in increased expression of TIMP1 mRNA (PMID 32741896)
- [the compound co-treated with [Testosterone co-treated with Estradiol]] results in decreased expression of TLE6 mRNA (PMID 32741896)
- [the compound co-treated with [Testosterone co-treated with Estradiol]] results in decreased expression of TLN2 mRNA (PMID 32741896)
- [the compound co-treated with [Testosterone co-treated with Estradiol]] results in increased expression of TLR1 mRNA (PMID 32741896)
- [the compound co-treated with [Testosterone co-treated with Estradiol]] results in increased expression of TLR10 mRNA (PMID 32741896)
- [the compound co-treated with [Testosterone co-treated with Estradiol]] results in increased expression of TLR12 mRNA (PMID 32741896)
- [the compound co-treated with [Testosterone co-treated with Estradiol]] results in increased expression of TLR13 mRNA (PMID 32741896)
- [the compound co-treated with [Testosterone co-treated with Estradiol]] results in increased expression of TLR7 mRNA (PMID 32741896)
- [the compound co-treated with [Testosterone co-treated with Estradiol]] results in decreased expression of TMC3 mRNA (PMID 32741896)
- [the compound co-treated with [Testosterone co-treated with Estradiol]] results in increased expression of TMEM156 mRNA (PMID 32741896)
- [the compound co-treated with [Testosterone co-treated with Estradiol]] results in increased expression of TMEM173 mRNA (PMID 32741896)
- [the compound co-treated with [Testosterone co-treated with Estradiol]] results in increased expression of TMEM176A mRNA (PMID 32741896)
- [the compound co-treated with [Testosterone co-treated with Estradiol]] results in increased expression of TMEM176B mRNA (PMID 32741896)
- [the compound co-treated with [Testosterone co-treated with Estradiol]] results in increased expression of TMEM196 mRNA (PMID 32741896)
- [the compound co-treated with [Testosterone co-treated with Estradiol]] results in increased expression of TMEM235 mRNA (PMID 32741896)
- [the compound co-treated with [Testosterone co-treated with Estradiol]] results in increased expression of TMEM40 mRNA (PMID 32741896)
- [the compound co-treated with [Testosterone co-treated with Estradiol]] results in increased expression of TMEM63C mRNA (PMID 32741896)
- [Dietary Fats co-treated with the compound] results in increased expression of TNF mRNA (PMID 39368565)
- [the compound co-treated with [Testosterone co-treated with Estradiol]] results in increased expression of TNF mRNA (PMID 32741896)
- [the compound co-treated with [Testosterone co-treated with Estradiol]] results in increased expression of TNFAIP2 mRNA (PMID 32741896)
- [the compound co-treated with [Testosterone co-treated with Estradiol]] results in increased expression of TNFAIP8L3 mRNA (PMID 32741896)
- [the compound co-treated with [Testosterone co-treated with Estradiol]] results in increased expression of TNFRSF14 mRNA (PMID 32741896)
- [the compound co-treated with [Testosterone co-treated with Estradiol]] results in increased expression of TNFRSF18 mRNA (PMID 32741896)
- [the compound co-treated with [Testosterone co-treated with Estradiol]] results in increased expression of TNFRSF1B mRNA (PMID 32741896)
- [the compound co-treated with [Testosterone co-treated with Estradiol]] results in increased expression of TNFSF13B mRNA (PMID 32741896)
- [the compound co-treated with [Testosterone co-treated with Estradiol]] results in increased expression of TNFSF9 mRNA (PMID 32741896)
- [the compound co-treated with [Testosterone co-treated with Estradiol]] results in increased expression of TNIP3 mRNA (PMID 32741896)
- [the compound co-treated with [Testosterone co-treated with Estradiol]] results in increased expression of TOP2A mRNA (PMID 32741896)
- Quercetin inhibits the reaction [the compound results in increased expression of TP53 mRNA] (PMID 24316378)
- Quercetin inhibits the reaction [the compound results in increased expression of TP53 protein] (PMID 24316378)
- [Dietary Fats co-treated with the compound] results in increased expression of TP63 protein (PMID 39368565)
- [the compound co-treated with [Testosterone co-treated with Estradiol]] results in increased expression of TPRG1 mRNA (PMID 32741896)
- [the compound co-treated with [Testosterone co-treated with Estradiol]] results in increased expression of TRAF3IP3 mRNA (PMID 32741896)
- [the compound co-treated with [Testosterone co-treated with Estradiol]] results in increased expression of TREM3 mRNA (PMID 32741896)
- [the compound co-treated with [Testosterone co-treated with Estradiol]] results in increased expression of TREML4 mRNA (PMID 32741896)
- [the compound co-treated with [Testosterone co-treated with Estradiol]] results in increased expression of TRIM15 mRNA (PMID 32741896)
- [the compound co-treated with [Testosterone co-treated with Estradiol]] results in increased expression of TRIM30D mRNA (PMID 32741896)
- [the compound co-treated with [Testosterone co-treated with Estradiol]] results in increased expression of TRIM6 mRNA (PMID 32741896)
- [the compound co-treated with [Testosterone co-treated with Estradiol]] results in decreased expression of TRIM63 mRNA (PMID 32741896)
- [the compound co-treated with [Testosterone co-treated with Estradiol]] results in increased expression of TROAP mRNA (PMID 32741896)
- [the compound co-treated with [Testosterone co-treated with Estradiol]] results in increased expression of TRPC3 mRNA (PMID 32741896)
- [the compound co-treated with [Testosterone co-treated with Estradiol]] results in increased expression of TSPAN32 mRNA (PMID 32741896)
- [the compound co-treated with [Testosterone co-treated with Estradiol]] results in decreased expression of TTLL6 mRNA (PMID 32741896)
- [the compound co-treated with [Testosterone co-treated with Estradiol]] results in decreased expression of TUBA8 mRNA (PMID 32741896)
- [the compound co-treated with [Testosterone co-treated with Estradiol]] results in increased expression of TUBB2B mRNA (PMID 32741896)
- [Dietary Fats co-treated with the compound] results in increased expression of TXNIP mRNA (PMID 39368565)
- [Dietary Fats co-treated with the compound] results in increased expression of TXNIP protein (PMID 39368565)
- [the compound co-treated with [Testosterone co-treated with Estradiol]] results in increased expression of TYROBP mRNA (PMID 32741896)
- [the compound co-treated with [Testosterone co-treated with Estradiol]] results in increased expression of UBA7 mRNA (PMID 32741896)
- [the compound co-treated with [Testosterone co-treated with Estradiol]] results in increased expression of UBASH3B mRNA (PMID 32741896)
- [the compound co-treated with [Testosterone co-treated with Estradiol]] results in increased expression of UBD mRNA (PMID 32741896)
- [the compound co-treated with [Testosterone co-treated with Estradiol]] results in increased expression of UBE2C mRNA (PMID 32741896)
- [the compound co-treated with [Testosterone co-treated with Estradiol]] results in increased expression of UBE2L6 mRNA (PMID 32741896)
- [the compound co-treated with [Testosterone co-treated with Estradiol]] results in increased expression of UGT1A6 mRNA (PMID 32741896)
- [the compound co-treated with [Testosterone co-treated with Estradiol]] results in decreased expression of UGT2A1 mRNA (PMID 32741896)
- [the compound co-treated with [Testosterone co-treated with Estradiol]] results in decreased expression of UGT2B10 mRNA (PMID 32741896)
- [the compound co-treated with [Testosterone co-treated with Estradiol]] results in decreased expression of UGT2B34L1 mRNA (PMID 32741896)
- [the compound co-treated with [Testosterone co-treated with Estradiol]] results in increased expression of UNC5CL mRNA (PMID 32741896)
- [the compound co-treated with [Testosterone co-treated with Estradiol]] results in decreased expression of UPK1A mRNA (PMID 32741896)
- [the compound co-treated with [Testosterone co-treated with Estradiol]] results in increased expression of USP18 mRNA (PMID 32741896)
- [the compound co-treated with [Testosterone co-treated with Estradiol]] results in increased expression of VASH1 mRNA (PMID 32741896)
- [the compound co-treated with [Testosterone co-treated with Estradiol]] results in increased expression of VAV1 mRNA (PMID 32741896)
- [the compound co-treated with [Testosterone co-treated with Estradiol]] results in increased expression of VAV3 mRNA (PMID 32741896)
- [the compound co-treated with [Testosterone co-treated with Estradiol]] results in increased expression of VCAM1 mRNA (PMID 32741896)
- [the compound co-treated with [Testosterone co-treated with Estradiol]] results in increased expression of VCAN mRNA (PMID 32741896)
- [the compound co-treated with [Testosterone co-treated with Estradiol]] results in increased expression of VEGFD mRNA (PMID 32741896)
- [the compound co-treated with [Testosterone co-treated with Estradiol]] results in decreased expression of VLDLR mRNA (PMID 32741896)
- [the compound co-treated with [Testosterone co-treated with Estradiol]] results in increased expression of VOF16 mRNA (PMID 32741896)
- [the compound co-treated with [Testosterone co-treated with Estradiol]] results in increased expression of VSNL1 mRNA (PMID 32741896)
- [the compound co-treated with [Testosterone co-treated with Estradiol]] results in decreased expression of VSTM2L mRNA (PMID 32741896)
- [the compound co-treated with [Testosterone co-treated with Estradiol]] results in increased expression of VTN mRNA (PMID 32741896)
- [the compound co-treated with [Testosterone co-treated with Estradiol]] results in increased expression of WAS mRNA (PMID 32741896)
- [the compound co-treated with [Testosterone co-treated with Estradiol]] results in increased expression of WISP2 mRNA (PMID 32741896)
- [the compound co-treated with [Testosterone co-treated with Estradiol]] results in increased expression of XCL1 mRNA (PMID 32741896)
- [the compound co-treated with [Testosterone co-treated with Estradiol]] results in increased expression of XDH mRNA (PMID 32741896)
- [the compound co-treated with [Testosterone co-treated with Estradiol]] results in increased expression of ZAP70 mRNA (PMID 32741896)
- [the compound co-treated with [Testosterone co-treated with Estradiol]] results in increased expression of ZBP1 mRNA (PMID 32741896)
- [the compound co-treated with [Testosterone co-treated with Estradiol]] results in increased expression of ZBTB40 mRNA (PMID 32741896)
- [the compound co-treated with [Testosterone co-treated with Estradiol]] results in increased expression of ZC3H12A mRNA (PMID 32741896)
- [the compound co-treated with [Testosterone co-treated with Estradiol]] results in increased expression of ZC3H12D mRNA (PMID 32741896)
- [the compound co-treated with [Testosterone co-treated with Estradiol]] results in increased expression of ZEB2 mRNA (PMID 32741896)
- [the compound co-treated with [Testosterone co-treated with Estradiol]] results in increased expression of ZEB2OS mRNA (PMID 32741896)
- [the compound co-treated with [Testosterone co-treated with Estradiol]] results in increased expression of ZFP57 mRNA (PMID 32741896)
- [the compound co-treated with [Testosterone co-treated with Estradiol]] results in decreased expression of ZMYND12 mRNA (PMID 32741896)
- [the compound co-treated with [Testosterone co-treated with Estradiol]] results in increased expression of ZSCAN10 mRNA (PMID 32741896)

Effects on cell and tissue processes:
- the compound results in increased cell population proliferation, in Uterus, Fibroblasts (PMID 32967526)
- methyl palmitate inhibits the reaction [the compound results in increased cell population proliferation], in Uterus, Fibroblasts (PMID 32967526)
- [the compound results in decreased abundance of Antioxidants] which results in decreased cell redox homeostasis, in Testis (PMID 24316378)
- the compound results in decreased cell redox homeostasis, in Testis (PMID 24316378)
- Quercetin inhibits the reaction [[the compound results in decreased abundance of Antioxidants] which results in decreased cell redox homeostasis], in Testis (PMID 24316378)
- Quercetin inhibits the reaction [the compound results in decreased cell redox homeostasis], in Testis (PMID 24316378)
- the compound results in increased collagen fibril organization, in Uterus (PMID 32967526)
- methyl palmitate inhibits the reaction [the compound results in increased collagen fibril organization], in Uterus (PMID 32967526)
- bisphenol A diglycidyl ether inhibits the reaction [the compound inhibits the reaction [[Oxygen deficiency co-treated with Blood Glucose deficiency] results in decreased creatinine catabolic process]], in Serum (PMID 27363640)
- the compound inhibits the reaction [[Oxygen deficiency co-treated with Blood Glucose deficiency] results in decreased creatinine catabolic process], in Serum (PMID 27363640)
- the compound affects DNA methylation on cytosine within a CG sequence, in Prostate (PMID 27415467)
- the compound results in decreased glutathione derivative biosynthetic process, in Testis (PMID 24316378)
- Quercetin inhibits the reaction [the compound results in decreased glutathione derivative biosynthetic process], in Testis (PMID 24316378)
- the compound affects glutathione metabolic process, in Testis (PMID 24316378)
- [the compound affects glutathione metabolic process] which results in decreased abundance of Glutathione, in Testis (PMID 24316378)
- Quercetin inhibits the reaction [the compound affects glutathione metabolic process], in Testis (PMID 24316378)
- Quercetin inhibits the reaction [[the compound affects glutathione metabolic process] which results in decreased abundance of Glutathione], in Testis (PMID 24316378)
- the compound results in decreased glutathione peroxidase activity, in Uterus (PMID 32967526)
- methyl palmitate inhibits the reaction [the compound results in decreased glutathione peroxidase activity], in Uterus (PMID 32967526)
- [Dietary Fats co-treated with the compound] results in increased leukocyte migration involved in inflammatory response, in Prostate (PMID 39368565)
- the compound results in increased leukocyte migration involved in inflammatory response, in Uterus (PMID 32967526)
- the compound results in increased leukocyte migration involved in inflammatory response, in Prostate (PMID 39368565)
- methyl palmitate inhibits the reaction [the compound results in increased leukocyte migration involved in inflammatory response], in Uterus (PMID 32967526)
- bisphenol A diglycidyl ether inhibits the reaction [the compound inhibits the reaction [[Oxygen deficiency co-treated with Blood Glucose deficiency] results in increased lipid oxidation]], in Kidney (PMID 27363640)
- bisphenol A diglycidyl ether inhibits the reaction [the compound inhibits the reaction [[[Oxygen deficiency co-treated with Blood Glucose deficiency] results in increased lipid oxidation] which results in increased abundance of Thiobarbituric Acid Reactive Substances]], in Kidney (PMID 27363640)
- the compound inhibits the reaction [[Oxygen deficiency co-treated with Blood Glucose deficiency] results in increased lipid oxidation], in Kidney (PMID 27363640)
- the compound inhibits the reaction [[[Oxygen deficiency co-treated with Blood Glucose deficiency] results in increased lipid oxidation] which results in increased abundance of Thiobarbituric Acid Reactive Substances], in Kidney (PMID 27363640)
- the compound results in increased lipid oxidation, in Testis (PMID 24316378)
- the compound results in increased lipid oxidation, in Uterus (PMID 32967526)
- [the compound results in increased lipid oxidation] which results in increased abundance of Malondialdehyde, in Uterus (PMID 32967526)
- [the compound results in increased lipid oxidation] which results in increased abundance of Thiobarbituric Acid Reactive Substances, in Testis (PMID 24316378)
- methyl palmitate inhibits the reaction [[the compound results in increased lipid oxidation] which results in increased abundance of Malondialdehyde], in Uterus (PMID 32967526)
- Quercetin inhibits the reaction [the compound results in increased lipid oxidation], in Testis (PMID 24316378)
- Quercetin inhibits the reaction [[the compound results in increased lipid oxidation] which results in increased abundance of Thiobarbituric Acid Reactive Substances], in Testis (PMID 24316378)
- the compound results in increased male mating behavior (PMID 35026373)
- the compound affects multicellular organism growth, in Body Regions (PMID 35026373)
- the compound results in increased negative regulation of locomotion involved in locomotory behavior, in Body Regions (PMID 35026373)
- the compound results in increased positive regulation of apoptotic process, in Seminiferous Tubules, Germ Cells (PMID 24316378)
- Quercetin inhibits the reaction [the compound results in increased positive regulation of apoptotic process], in Seminiferous Tubules, Germ Cells (PMID 24316378)
- the compound results in increased positive regulation of male mating behavior (PMID 35026373)
- the compound results in increased positive regulation of organ growth, in Pituitary Gland (PMID 27830003)
- bisphenol A diglycidyl ether inhibits the reaction [the compound inhibits the reaction [[Oxygen deficiency co-treated with Blood Glucose deficiency] results in increased positive regulation of renal sodium excretion]], in Urine (PMID 27363640)
- the compound inhibits the reaction [[Oxygen deficiency co-treated with Blood Glucose deficiency] results in increased positive regulation of renal sodium excretion], in Urine (PMID 27363640)
- [bisphenol A diglycidyl ether results in decreased positive regulation of response to drug] which results in decreased susceptibility to the compound, in Body Fluids (PMID 27363640)
- [bisphenol A diglycidyl ether results in decreased positive regulation of response to drug] which results in decreased susceptibility to the compound, in Kidney (PMID 27363640)
- bisphenol A diglycidyl ether inhibits the reaction [the compound inhibits the reaction [[Oxygen deficiency co-treated with Blood Glucose deficiency] results in increased positive regulation of superoxide anion generation]], in Kidney (PMID 27363640)
- the compound inhibits the reaction [[Oxygen deficiency co-treated with Blood Glucose deficiency] results in increased positive regulation of superoxide anion generation], in Kidney (PMID 27363640)
- the compound results in decreased positive regulation of superoxide dismutase activity, in Testis (PMID 24316378)
- Quercetin inhibits the reaction [the compound results in decreased positive regulation of superoxide dismutase activity], in Testis (PMID 24316378)
- the compound results in decreased positive regulation of testosterone secretion, in Serum (PMID 24316378)
- Quercetin inhibits the reaction [the compound results in decreased positive regulation of testosterone secretion], in Serum (PMID 24316378)
- bisphenol A diglycidyl ether inhibits the reaction [the compound inhibits the reaction [[Oxygen deficiency co-treated with Blood Glucose deficiency] results in decreased potassium ion homeostasis]], in Serum (PMID 27363640)
- bisphenol A diglycidyl ether inhibits the reaction [the compound inhibits the reaction [[[Oxygen deficiency co-treated with Blood Glucose deficiency] results in decreased potassium ion homeostasis] which results in increased abundance of Potassium]], in Serum (PMID 27363640)
- the compound inhibits the reaction [[Oxygen deficiency co-treated with Blood Glucose deficiency] results in decreased potassium ion homeostasis], in Serum (PMID 27363640)
- the compound inhibits the reaction [[[Oxygen deficiency co-treated with Blood Glucose deficiency] results in decreased potassium ion homeostasis] which results in increased abundance of Potassium], in Serum (PMID 27363640)
- [Dietary Fats co-treated with the compound] results in decreased prostate gland development, in Prostate (PMID 39368565)
- the compound results in decreased prostate gland development, in Prostate (PMID 39368565)
- the compound results in decreased spermatogenesis, in Seminiferous Tubules (PMID 24316378)
- Quercetin inhibits the reaction [the compound results in decreased spermatogenesis], in Seminiferous Tubules (PMID 24316378)
- the compound results in decreased superoxide dismutase activity, in Uterus (PMID 32967526)
- methyl palmitate inhibits the reaction [the compound results in decreased superoxide dismutase activity], in Uterus (PMID 32967526)
- the compound results in decreased testosterone biosynthetic process, in Testis (PMID 24316378)
- Quercetin inhibits the reaction [the compound results in decreased testosterone biosynthetic process], in Testis (PMID 24316378)
- bisphenol A diglycidyl ether inhibits the reaction [the compound inhibits the reaction [[Oxygen deficiency co-treated with Blood Glucose deficiency] affects urate metabolic process]], in Serum (PMID 27363640)
- bisphenol A diglycidyl ether inhibits the reaction [the compound inhibits the reaction [[[Oxygen deficiency co-treated with Blood Glucose deficiency] affects urate metabolic process] which results in increased abundance of Uric Acid]], in Serum (PMID 27363640)
- bisphenol A diglycidyl ether inhibits the reaction [the compound inhibits the reaction [[Oxygen deficiency co-treated with Blood Glucose deficiency] results in decreased urate metabolic process]], in Serum (PMID 27363640)
- bisphenol A diglycidyl ether inhibits the reaction [the compound inhibits the reaction [[[Oxygen deficiency co-treated with Blood Glucose deficiency] results in decreased urate metabolic process] which results in increased abundance of Urea]], in Serum (PMID 27363640)
- the compound inhibits the reaction [[Oxygen deficiency co-treated with Blood Glucose deficiency] affects urate metabolic process], in Serum (PMID 27363640)
- the compound inhibits the reaction [[[Oxygen deficiency co-treated with Blood Glucose deficiency] affects urate metabolic process] which results in increased abundance of Uric Acid], in Serum (PMID 27363640)
- the compound inhibits the reaction [[Oxygen deficiency co-treated with Blood Glucose deficiency] results in decreased urate metabolic process], in Serum (PMID 27363640)
- the compound inhibits the reaction [[[Oxygen deficiency co-treated with Blood Glucose deficiency] results in decreased urate metabolic process] which results in increased abundance of Urea], in Serum (PMID 27363640)

Compound: estradiol 3-benzoate (MeSH C074283)
